pentaketide chromone biosynthesis (MetaCyc pathway)

1 reaction in ModelSEED biochemistry, ordered through shared intermediates.

1. 4 H+ + 5 Malonyl-CoA => H2O + 5 CoA + 5 CO2 + 5,7-dihydroxy-2-methylchromone
  RXN-11.c, rxn21299; EC 2.3.1.216

Classes: Polyketide Biosynthesis; Secondary Metabolite Biosynthesis